Reaction: O-linoelaidylcarnitine [side 1] + Na(+) [side 1] = O-linoelaidylcarnitine [side 2] + Na(+) [side 2]
Mass and charge balanced. Transport between compartments.
Compounds:
- O-linoelaidylcarnitine (MNXM1372513; chebi:72715), C25H45NO4, charge 0, SMILES CCCCC/C=C/C/C=C/CCCCCCCC(=O)OC(CC(=O)[O-])C[N+](C)(C)C
- Na(+) (MNXM27; chebi:29101), Na, charge 1, SMILES [Na+]

The same reaction in each source database:
- BiGG: Sodium [extracellular] + Linoelaidyl carnitine [extracellular] = Sodium [cytosol] + Linoelaidyl carnitine [cytosol]
- VMH: Sodium [cytosol] + Linoelaidyl carnitine [cytosol] => Sodium [extracellular] + Linoelaidyl carnitine [extracellular]

Names: Transport of 6Z,9Z-Octadecadienoylcarnitine

Source identifiers: BiGG LNELDCCRNte, VMH LNELDCCRNte
MetaNetX MNXR159216
